One subsystem of iCstr1115FB23 (BioModels MODEL2304270002), a genome-scale metabolic model of Corynebacterium striatum: 3 reactions and 2 genes.

- L-Asparagine + H2O => L-Aspartate + Ammonium in the default. L-asparaginase (EC 3.5.1.1, 3.5.1.38, 3.5.5.4), encoded by I6I72_RS11735 [I6I72_11735].
- Formamide + H2O => Formate + Ammonium in the default. FORAMD (EC 3.5.1.49), no gene assigned.
- L-Serine + 5,6,7,8-Tetrahydrofolate <=> Glycine + H2O + 5,10-Methylenetetrahydrofolate in the default. Glycine hydroxymethyltransferase, reversible (EC 2.1.2.1), encoded by glyA [I6I72_02175].

Genes: I6I72_RS11735, glyA

Subsystem: Cyanoamino acid metabolism